Organism: Homo sapiens

Regulation collected from pathway and interaction resources:
1. PAX8 (Paired box protein Pax-8) acts on [this gene product] [SPIKE; PMID 1508216]
2. TG (Thyroglobulin) inhibits [this gene product] [CellTalkDB, Wang; PMID 28153798]
3. Signalling regulators without a cited paper, each activates [this gene product]: IFNG [Wang]
4. Signalling regulators without a cited paper, each inhibits [this gene product]: SOCS3 [Wang]
5. PAX8 (Paired box protein Pax-8) induces transcription of [this gene product] [DoRothEA-A, ExTRI, GEREDB, RegNetwork, SIGNOR, TFe, TRED, DoRothEA confidence A; PMID 10698164, 11923479, 1508216, 15356023, 16007137, 17182173, 21833035, 24380675, 27347897, 7635972, 8062273, 8652674, 9288908, 9512459]
6. TTF1 (Transcription termination factor 1) induces transcription of [this gene product] [ExTRI, NTNU.Curated; PMID 10698164, 11923479, 15872358, 17182173, 1735431, 1811929, 21637535, 7635972, 8145764]
7. FOXE1 (Forkhead box protein E1) induces transcription of [this gene product] [ARACNe-GTEx, ExTRI, NTNU.Curated, SIGNOR, TRRUST, DoRothEA confidence D; PMID 10329730, 17709379, 20094846, 27347897, 7818505, 8264661, 8602863, 9287345]
8. NKX2-1 (Homeobox protein Nkx-2.1) induces transcription of [this gene product] [ExTRI, Pavlidis2021, SIGNOR; PMID 15356023, 16507635, 21637535, 24380675, 27347897]
9. CLOCK (Circadian locomoter output cycles protein kaput) induces transcription of [this gene product] [TRRUST, DoRothEA confidence D; PMID 22284746]
10. CREB1 (Cyclic AMP-responsive element-binding protein 1) induces transcription of [this gene product] [ExTRI, NTNU.Curated, RegNetwork, TRED, DoRothEA confidence D; PMID 10976922]
11. CTNNB1 (Catenin beta-1) represses transcription of [this gene product] [TFactS; PMID 17400807]
12. FOXA2 (Hepatocyte nuclear factor 3-beta) induces transcription of [this gene product] [ExTRI, TRRUST, DoRothEA confidence D; PMID 8602863]
13. FOXP3 (Forkhead box protein P3) regulates transcription of [this gene product] [HTRIdb; PMID 20554955]
14. RARA (Retinoic acid receptor alpha) induces transcription of [this gene product] [DoRothEA-A, HTRI, HTRIdb, RegNetwork, TRED, DoRothEA confidence A; PMID 14725900]
15. TCF7 (Transcription factor 7) represses transcription of [this gene product] [TFactS; PMID 17400807]
16. TTF2 (Transcription termination factor 2) induces transcription of [this gene product] [TRRUST; PMID 8602863]
17. Transcription factors without a cited paper, each regulates transcription of [this gene product]: EGR1 [PAZAR, RegNetwork, TRED, DoRothEA confidence A]
18. Transcription factors without a cited paper, each induces transcription of [this gene product]: NFIA [TFactS]
19. Small molecules without a cited paper, each acts on [this gene product]: 444795 [CancerDrugsDB]

Intercellular roles and location: adhesion, cell adhesion, cell surface, cell surface enzyme, extracellular, intracellular, ligand, plasma membrane, plasma membrane transmembrane, receptor, secreted, transmembrane, transmembrane predicted
SIGNOR pathways: Thyroid Hormone Metabolism; Thyroid cancer

Target: TPO
Identifier: P07202
Protein name: Thyroid peroxidase